Caption: Schematic diagram of the reconstruction of secondary metabolic pathway and the synthesize route of novel metabolites BNY-type pyrone.
Paper: Reconstruction of Secondary Metabolic Pathway to Synthesize Novel Metabolite in Saccharopolyspora erythraea. Chong-Yang Ren, et al. Front Bioeng Biotechnol. 2021;9:628569. PMC8283810, F1
Pathway figure: Reconstruction of Secondary Metabolic Pathway to Synthesize Novel Metabolite in Saccharopolyspora erythraea
